Compound: Istamycin AP
KEGG compound C17984

Properties:
- Formula: C13H28N4O4
- Exact mass: 304.2111
- Mol weight: 304.3858

Cross-references:
- PubChem: 96024204
- ChEBI: 81435
- NIKKAJI: J37.730I
